An enzyme class
Reactions measured:
- ATP + L-Glutamate + tRNA(Gln) <-> Diphosphate + AMP + L-Glutamyl-tRNA(Gln)
- ATP + L-Glutamate + tRNA(Glu) <-> Diphosphate + AMP + L-Glutamyl-tRNA(Glu)
- tRNA(Glu) + GluRS <-> Enzyme-ligand complex
- L-Glutamate + GluRS <-> Enzyme-ligand complex
- tRNA(Glu) + glutamyl-tRNA synthetase <-> Enzyme-tRNA complex

EC 6.1.1.17, glutamate---tRNA ligase (SABIO-RK enzyme)
Other names: L-glutamate:tRNAGlu ligase (AMP-forming); glutamyl-tRNA synthetase; glutamyl-transfer ribonucleate synthetase; glutamyl-transfer RNA synthetase; glutamyl-transfer ribonucleic acid synthetase; glutamate-tRNA synthetase; glutamic acid translase
Class: Ligases > Forming carbon-oxygen bonds > Ligases forming aminoacyl-tRNA and related compounds